Organism: Homo sapiens

Regulation collected from pathway and interaction resources:
CREBBP (Histone lysine acetyltransferase CREBBP) activates [this gene product] [SPIKE; PMID 18022353]

Intercellular roles and location: intracellular, receptor

Target: ASAH2B
Identifier: P0C7U1
Protein name: Putative inactive neutral ceramidase B